Organism: Homo sapiens
Location: Cell membrane; Membrane; Multi-pass membrane protein; sarcolemma
General function: Involved in protein binding
Specific function: Pore-forming (alpha) subunit of voltage-gated rapidly inactivating A-type potassium channels. May contribute to I(To) current in heart and I(Sa) current in neurons. Channel properties are modulated by interactions with other alpha subunits and with regulatory subunits
Domains: Ion_trans (PF00520), K_tetra (PF02214), Shal-type (PF11601)

Pathways
Acebutolol Action Pathway (SMP00296); Alprenolol Action Pathway (SMP00297); Amiodarone Action Pathway (SMP00665); Amlodipine Action Pathway (SMP00376); Arbutamine Action Pathway (SMP00664); Atenolol Action Pathway (SMP00298); Betaxolol Action Pathway (SMP00299); Bevantolol Action Pathway (SMP00668); Bisoprolol Action Pathway (SMP00300); Bopindolol Action Pathway (SMP00657); Bupranolol Action Pathway (SMP00670); Carteolol Action Pathway (SMP00658); Carvedilol Action Pathway (SMP00367); Diltiazem Action Pathway (SMP00359); Disopyramide Action Pathway (SMP00325); Dobutamine Action Pathway (SMP00662); Epinephrine Action Pathway (SMP00661); Esmolol Action Pathway (SMP00301); Felodipine Action Pathway (SMP00377); Flecainide Action Pathway (SMP00331); Fosphenytoin (Antiarrhythmic) Action Pathway (SMP00326); Ibutilide Action Pathway (SMP00332); Isoprenaline Action Pathway (SMP00663); Isradipine Action Pathway (SMP00378); Labetalol Action Pathway (SMP00368); Levobunolol Action Pathway (SMP00666); Lidocaine (Antiarrhythmic) Action Pathway (SMP00328); Metipranolol Action Pathway (SMP00667); Metoprolol Action Pathway (SMP00302); Mexiletine Action Pathway (SMP00329); Muscle/Heart Contraction (SMP00588); Nadolol Action Pathway (SMP00303); Nebivolol Action Pathway (SMP00366); Nifedipine Action Pathway (SMP00379); Nimodipine Action Pathway (SMP00380); Nisoldipine Action Pathway (SMP00381); Nitrendipine Action Pathway (SMP00382); Oxprenolol Action Pathway (SMP00304); Penbutolol Action Pathway (SMP00305); Phenytoin (Antiarrhythmic) Action Pathway (SMP00327); Pindolol Action Pathway (SMP00306); Practolol Action Pathway (SMP00669); Procainamide (Antiarrhythmic) Action Pathway (SMP00324); Propranolol Action Pathway (SMP00307); Quinidine Action Pathway (SMP00323); Sotalol Action Pathway (SMP00660); Timolol Action Pathway (SMP00659); Tocainide Action Pathway (SMP00330); Verapamil Action Pathway (SMP00375)

Associated metabolites
Potassium; Disopyramide (PMID 9781919)

Gene Ontology
Component: voltage-gated potassium channel complex; membrane; protein complex; macromolecular complex; ion channel complex; cell part; cation channel complex; potassium channel complex
Function: voltage-gated potassium channel activity; potassium channel activity; cation channel activity; ion channel activity; ion transmembrane transporter activity; substrate-specific transmembrane transporter activity; transmembrane transporter activity; transporter activity; protein binding; binding
Process: cation transport; transmembrane transport; ion transport; transport; establishment of localization; monovalent inorganic cation transport; potassium ion transport

References
PMID 16710414, PMID 17287340, PMID 16959974, PMID 14980207, PMID 17187064, PMID 12297301, PMID 9843794, PMID 10729221, PMID 19213956, PMID 10200233

Protein: Potassium voltage-gated channel subfamily D member 3 (gene KCND3, UniProt Q9UK17, HMDBP10844, locus 1p13.3); also called Voltage-gated potassium channel subunit Kv4.3